MNXR151620: 3-hydroxyisobutyryl-coa hydrolase, mitochondrial

Reaction: (S)-3-hydroxyisobutanoyl-CoA + H2O = (S)-3-Hydroxyisobutyrate + CoA
Not balanced or not checked.
EC numbers: 3.1.2.4 (3-hydroxyisobutyryl-CoA hydrolase)

The same reaction in each source database:
- BiGG HIBH (3-hydroxyisobutyryl-coa hydrolase, mitochondrial): Coenzyme A + H+ + (S)-3-Hydroxyisobutyrate = H2O H2O + (S)-3-Hydroxyisobutyryl-CoA
